Pathway figure: Concept diagram depicting the potential transcriptional regulation of Nox by transcription factors and epigenetic mechanisms in vascular/immune cells in response to cardiovascular risk factors
Paper: Regulation of Nox enzymes expression in vascular pathophysiology: Focusing on transcription factors and epigenetic mechanisms. Simona-Adriana Manea, et al. Redox Biol. 2015 Aug;5:358-366. PMC4501559, F2
Possible Mus musculus genes, matched automatically to the figure's text: Stat1, Ebp, H3

Caption: Concept diagram depicting the potential transcriptional regulation of Nox by transcription factors and epigenetic mechanisms in vascular/immune cells in response to cardiovascular risk factors. Activation of specific protein kinases/phosphatases leads to the activation of specific pro-inflammatory transcription factors (e.g., NF-kB, AP-1, STAT1/3, and C/EBP) that regulate the expression of various Nox subtypes by direct and indirect mechanisms. Enhanced Nox-derived ROS formation induces oxidative stress that triggers pro-inflammatory and oxidative processes in the vasculature. Alternative to the classical pro-inflammatory pathway of Nox activation, various lipid peroxidation products (e.g., 4-HNE, 4-HDDE) generated via enzymatic or non-enzymatic mechanisms may function as natural endogenous ligands for PPARs. Activated PPARα or PPARβ/δ act as negative regulators of pro-inflammatory pathways by interfering with NF-kB, AP-1 or STAT1/3 signalling. PPAR-mediated Nox up-regulation and ROS formation contribute to the generation of lipid peroxidation products with PPARα or PPARβ/δ-activating functions. Activation of PPARs by synthetic agonists may compensate the exacerbated pro-inflammatory and oxidative reactions in response to vascular insults. The diagram illustrates that several epigenetic mechanisms namely, histone acetylation (hyperacetylation of nucleosomal histones or acetylation of pro-inflammatory transcription factors) and micro RNA (i.e., down-regulation of miRNA-25) differentially regulate Nox4 expression and activity.
